Relations of Homo sapiens MARS1 in Comparative Toxicogenomics Database, through Pathway Commons
This database curates links between chemicals and genes. Its gene-to-gene pairs are inferred by rule, often only because both genes are linked to the same chemical, so the cited papers may not show a direct effect.

MARS1 has its expression controlled by FGF2 [PMID 37664457]; NOG [PMID 27188386]; TP53 [PMID 15016801].
MARS1 is affected by 1-nitropyrene [PMID 19041380]; 2,2',4,4'-Tetrabromodiphenyl ether [PMID 19095052, 31675489]; 2,3,7,8-tetrachlorodibenzodioxine [PMID 20106945, 21354282, 21632981]; 5-fluorouracil; Aflatoxin B2 alpha [PMID 30157460]; Bisphenol B [PMID 34186270]; FR900359 [PMID 37730182]; Resveratrol [PMID 23557933]; S-(1,2-dichlorovinyl)-L-cysteine [PMID 33725128]; Salinomycin [PMID 19682730]; Silver [PMID 26014281]; T-2 toxin [PMID 34581912]; Vincristine [PMID 23649840]; atrazine [PMID 22378314]; bisphenol A [PMID 21786754, 25181051, 30903817, 33670352, 34186270, 37567409]; bisphenol F [PMID 34186270]; butan-1-ol [PMID 29432896]; carbamazepine [PMID 25979313]; chloropicrin [PMID 26352163]; cisplatin [PMID 21858171]; copper(II) sulfate [PMID 19549813]; crocidolite asbestos [PMID 29523930]; cyclosporin A [PMID 20106945, 21632981, 25562108, 27989131]; dorsomorphin [PMID 27188386]; doxorubicin [PMID 29803840].
MARS1 is affected by gemcitabine [PMID 17039268]; ivermectin [PMID 32959892]; lamivudine [PMID 15784690]; methyl methanesulfonate [PMID 23649840]; methylmercury chloride [PMID 28001369]; mono(2-ethylhexyl) phthalate [PMID 22321834]; nickel atom [PMID 25583101]; nickel dichloride [PMID 17312168]; ochratoxin A [PMID 30559759]; ozone [PMID 35430440]; p-chloromercuribenzoic acid [PMID 27188386]; paracetamol [PMID 29067470]; perfluorooctane-1-sulfonic acid [PMID 36864359]; piroxicam [PMID 21858171]; progesterone [PMID 18037150]; ribonucleotide; sodium arsenite [PMID 30528433]; thapsigargin [PMID 22378314]; tunicamycin [PMID 22378314, 29453283]; valproic acid [PMID 23179753]; vorinostat [PMID 27188386]; zidovudine [PMID 15784690].